Organism: Homo sapiens

Regulation collected from pathway and interaction resources:
- LAG3 (Lymphocyte activation gene 3 protein) inhibits [this complex] [SIGNOR; PMID 35413245]

Target: CHEBI:166824+CHEBI:53000+HLA-DOA+HLA-DRB1
Identifier: complex of CHEBI:166824_CHEBI:53000_P01911_P06340